Potential second cysteine synthesis pathway in C
Genome-Wide Transcription Profiling of the Early Phase of Biofilm Formation by Candida albicans  . Luis A. Murillo, et al. Eukaryot Cell. 2005 Sep;4(9):1562-1573. PMC1214198, FIG. 4

Potential second cysteine synthesis pathway in C. albicans. The pathways for the synthesis of homocysteine, methionine, cysteine, and S-adenosylmethionine are shown. In S. cerevisiae (genes in green) the sulfate assimilation pathway flows toward the production of methionine and S-adenosylmethionine. The existence of an alternative route such as the OAS pathway described for A. nidulans is found in C. albicans biofilm cells (ORFs in red).

Automatic matches of the figure's words to Homo sapiens gene names (unchecked): SH2B2
